LOA1 (SGD:S000006343)
GO-CAM causal activity model. Organism: Saccharomyces cerevisiae S288C.

Annotated activities:
- LOA1 has lysophosphatidic acid acyltransferase activity [direct assay: PMID 22090344]
- LOA1 acts in intracellular triglyceride homeostasis [mutant phenotype: PMID 22090344]
- LOA1 acts in protein targeting to vacuole [high throughput mutant phenotypic: PMID 12134085]
- LOA1 acts in lipid droplet organization [mutant phenotype: PMID 22090344]
Other statements:
- LOA1 (located in cytoplasm) [high throughput direct assay: PMID 11914276]
- LOA1 (located in endoplasmic reticulum) [direct assay: PMID 22090344]
- LOA1 (located in lipid droplet) [direct assay: PMID 22090344]